MNXR158408: HMR 1325

Reaction: NADH + H(+) + prostaglandin H2 = prostaglandin F2alpha + NAD(+)
Mass and charge balanced.
Compounds:
- NADH (MNXM10; chebi:57945), C21H27N7O14P2, charge -2, SMILES NC(=O)C1=CN([C@@H]2O[C@H](COP(=O)([O-])OP(=O)([O-])OC[C@H]3O[C@@H](N4C=NC5=C4N=CN=C5N)[C@H](O)[C@@H]3O)[C@@H](O)[C@H]2O)C=CC1
- H(+) (MNXM1; mnx:PROTON), H, charge 1, SMILES [H+]
- prostaglandin H2 (MNXM730289; chebi:57405), C20H31O5, charge -1, SMILES CCCCC[C@H](O)/C=C/[C@@H]1[C@@H](C/C=C\CCCC(=O)[O-])[C@@H]2C[C@H]1OO2
- prostaglandin F2alpha (MNXM1364070; chebi:57404), C20H33O5, charge -1, SMILES CCCCC[C@H](O)/C=C/[C@@H]1[C@@H](C/C=C\CCCC(=O)[O-])[C@@H](O)C[C@H]1O
- NAD(+) (MNXM8; chebi:57540), C21H26N7O14P2, charge -1, SMILES NC(=O)C1=CC=C[N+]([C@@H]2O[C@H](COP(=O)([O-])OP(=O)([O-])OC[C@H]3O[C@@H](N4C=NC5=C4N=CN=C5N)[C@H](O)[C@@H]3O)[C@@H](O)[C@H]2O)=C1

The same reaction in each source database:
- BiGG HMR_1325 (HMR 1325): H+ + Nicotinamide adenine dinucleotide - reduced + Prostaglandin H2 = Nicotinamide adenine dinucleotide + Prostaglandin F2alpha
- VMH HMR_1325: Nicotinamide adenine dinucleotide + prostaglandin F2alpha(1-) => h + Nicotinamide adenine dinucleotide - reduced + prostaglandin H2(1-)
